An enzyme

## Reaction
- ethylenediaminetetraacetate + 2 FMNH2 + 2 O2 = ethylenediamine-N,N'-diacetate + 2 glyoxylate + 2 FMN + 2 H2O (overall reaction)
- (1a) ethylenediaminetetraacetate + FMNH2 + O2 = ethylenediaminetriacetate + glyoxylate + FMN + H2O
- (1b) ethylenediaminetriacetate + FMNH2 + O2 = ethylenediamine-N,N'-diacetate + glyoxylate + FMN + H2O

## Reactions in KEGG
- EDTA + 2 Reduced FMN + 2 Oxygen <=> Ethylenediamine-N,N'-diacetic acid + 2 Glyoxylate + 2 FMN + 2 H2O (R11456)
- EDTA + Reduced FMN + Oxygen <=> Ethylenediaminetriacetic acid + Glyoxylate + FMN + H2O (R11454)
- Ethylenediaminetriacetic acid + Reduced FMN + Oxygen <=> Ethylenediamine-N,N'-diacetic acid + Glyoxylate + FMN + H2O (R11455)

## Substrates
- ethylenediaminetetraacetate; FMNH2; O2; ethylenediaminetriacetate

## Products
- ethylenediamine-N,N'-diacetate; glyoxylate; FMN; H2O; ethylenediaminetriacetate

This enzyme is ethylenediaminetetraacetate monooxygenase.
EC 1.14.14.33
Class: Oxidoreductases > Acting on paired donors, with incorporation or reduction of molecular oxygen > With reduced flavin or flavoprotein as one donor, and incorporation of one atom of oxygen into the other donor
Systematic name: ethylenediaminetetraacetate,FMNH2:O2 oxidoreductase (glyoxylate-forming)

## Comment
- The enzyme is part of a two component system that also includes EC 1.5.1.42, FMN reductase (NADH), which provides reduced flavin mononucleotide for this enzyme. It acts on EDTA only when it is complexed with divalent cations such as Mg2+, Zn2+, Mn2+, Co2+, or Cu2+. While the enzyme has a substrate overlap with EC 1.14.14.10, nitrilotriacetate monooxygenase, it has a much wider substrate range, which includes nitrilotriacetate (NTA) and diethylenetriaminepentaacetate (DTPA) in addition to EDTA.

## History
- EC 1.14.14.33 created 2016

## References
- Witschel M et al. Identification and characterization of the two-enzyme system catalyzing oxidation of EDTA in the EDTA-degrading bacterial strain DSM 9103. J Bacteriol 179:6937-43 (1997) PMID:9371437
- Payne JW et al. Purification and characterization of EDTA monooxygenase from the EDTA-degrading bacterium BNC1. J Bacteriol 180:3823-7 (1998) PMID:9683478
- Bohuslavek J et al. Cloning, sequencing, and characterization of a gene cluster involved in EDTA degradation from the bacterium BNC1. Appl Environ Microbiol 67:688-95 (2001) PMID:11157232
